# SHANK2
Organism: Homo sapiens
Identifier: Q9UPX8
Protein name: SH3 and multiple ankyrin repeat domains protein 2

Regulation collected from pathway and interaction resources:
DLGAP1 (DLG-associated protein 1) activates SHANK2 [HPRD, KEGG, Lit-BM-17, SIGNOR; PMID 10527873, 10844022, 28179641]
DLGAP2 (DLG-associated protein 2) activates SHANK2 [SIGNOR; PMID 28179641]
DLGAP3 (DLG-associated protein 3) activates SHANK2 [SIGNOR; PMID 28179641]
DLGAP4 (DLG-associated protein 4) activates SHANK2 [SIGNOR; PMID 28179641]
DLGAP5 (DLG-associated protein 5) activates SHANK2 [SIGNOR; PMID 28179641]
HIF1A (Hypoxia-inducible factor 1-alpha) regulates transcription of SHANK2 [PAZAR, ReMap, DoRothEA confidence B; PMID 21447827]
hsa-miR-155-5p targets the mRNA of SHANK2 [miRTarBase; PMID 22797699]
Binding partners, no direction known: ARHGEF7 [BioGRID, HPRD; PMID 32661924, 12626503]; BAIAP2 [HPRD, SPIKE; PMID 12504591, 16713569]; CRK [DOMINO, SPIKE; PMID 17474147]; CTTN [HPRD, Lit-BM-17; PMID 9742101]; GRB2 [DOMINO, SPIKE; PMID 17474147]; NCK1 [DOMINO, SPIKE; PMID 17474147]; PIK3R1 [DOMINO, SPIKE; PMID 17474147]; PLCG1 [DOMINO, InnateDB, IntAct, Lit-BM-17, SPIKE; PMID 17474147]; SRC [DOMINO, SPIKE; PMID 17474147]

Intercellular roles and location: adhesion, cell adhesion, intracellular, ligand, plasma membrane